SANBR (Homo sapiens): relations recorded in Comparative Toxicogenomics Database
This database curates links between chemicals and genes. Its gene-to-gene pairs are inferred by rule, often only because both genes are linked to the same chemical, so the cited papers may not show a direct effect.

SANBR has its expression controlled by TGFB1 [PMID 30165855].
SANBR is affected by (-)-epigallocatechin 3-gallate [PMID 22079256]; 17beta-estradiol [PMID 30165855]; Lactic Acid [PMID 30851411]; N(alpha)-methyl-L-tryptophan [PMID 31054353]; Resveratrol [PMID 23557933]; all-trans-retinoic acid [PMID 33167477]; aristolochic acid A [PMID 33212167]; benzo[a]pyrene [PMID 27901495]; bisphenol A [PMID 31601247]; cisplatin [PMID 27594783]; fulvestrant [PMID 31601247]; lead(0) [PMID 28903495]; potassium chromate [PMID 22079256]; sunitinib [PMID 31533062].